# oar-miR-1185-3p

Organism: Ovis aries
Source: miRTarBase
Content: experimentally tested microRNA to target interactions; genes are those of the organism named

Repressed targets with strong evidence (1):
- ITGB1 (integrin subunit beta 1): Immunofluorescence, Luciferase reporter assay, qRT-PCR, Western blotting (site GCUAUAACAGACCACUGUAUAU); PMID 34113669
